Type: protein
Organism: Severe acute respiratory syndrome-related coronavirus

Curated causal relations that act on it:
1. CTSL (Procathepsin L) up-regulates the activity of S ([this protein], Severe acute respiratory syndrome-related coronavirus) by cleavage.
  Evidence (PMID 16081529; in vitro): A cell-free membrane-fusion system demonstrates that engagement of receptor followed by proteolysis is required for SARS-CoV membrane fusion and indicates that cathepsin L is sufficient to activate membrane fusion by SARS-CoV S. These results suggest that SARS-CoV infection results from a unique, three-step process: receptor binding and induced conformational changes in S glycoprotein followed by cathepsin L proteolysis within endosomes. The requirement for cathepsin L proteolysis identifies a previously uncharacterized class of inhibitor for SARS-CoV infection.
2. TMPRSS2 (Transmembrane protease serine 2) up-regulates the activity of S ([this protein], Severe acute respiratory syndrome-related coronavirus) by cleavage.
  Evidence (PMID 32142651; Homo sapiens): Here, we demonstrate that SARS-CoV-2 uses the SARS-CoV receptor ACE2 for entry and the serine protease TMPRSS2 for S protein priming.
3. IFITMs (protein family: IFITM5, IFITM1, IFITM3, IFITM2) down-regulates the activity of S ([this protein], Severe acute respiratory syndrome-related coronavirus) (indirect).
  Evidence (PMID 29263263; Homo sapiens, HEK-293 cell, Huh-7.5 cell): All three IFITMs significantly inhibited the infection by lentiviral particles pseudotyped with IAV hemagglutinin 1 (H1) and neuraminidase 1 (N1) (IAVpp), Spike protein (S) of HCoV-229E (229Epp), HCoV-NL63 (NL63pp), SARS-CoV (SARSpp), and MERS-CoV (MERSpp) in both HEK293 (Fig. 1B) and Huh7.5 (Fig. 1C) cells.
4. MBL2 (Mannose-binding protein C) down-regulates the activity of S ([this protein], Severe acute respiratory syndrome-related coronavirus) by binding.
  Evidence (PMID 20573835; Homo sapiens, THP-1 cell): We have demonstrated that MBL selectively binds to SARS-S pseudotyped virus and can inhibit SARS-CoV infection in susceptible cell lines. Our results identified a single N-linked glycosylation site, N330, on S glycoprotein as the target for the specific interactions between MBL and SARS-CoV and provide evidence that the viral interaction with MBL did not affect its interaction with the ACE2 receptor. Binding to MBL did not affect SARS-S interactions with the ACE2 receptor. Furthermore, MBL-mediated inhibition occurred at a step prior to CTSL-mediated activation of SARS-S fusion. Thus, we suggest that the binding of the MBL may interfere with the induction of conformational changes within the S glycoprotein and thus prevent an early, postreceptor-binding event.

Regulated entity: S
Identifier: P59594
Protein name: Spike glycoprotein